Pathway figure: Impact of lactic acid on tumor angiogenesis
Paper: Lactic Acid: A Novel Signaling Molecule in Early Pregnancy?. Li-Na Ma, et al. Front Immunol. 2020;11:279. PMC7057764, F1
Automatic matches of the figure's words to Homo sapiens gene names (unchecked): TAM, ARG1, MMP9
Automatic matches of the figure's words to Mus musculus gene names (unchecked): Hif1a, Arg1, mct1, Mmp9

Caption: Impact of lactic acid on tumor angiogenesis. Tumor cells generate large amounts of lactic acid that are exported by MCT1 and MCT4. The accumulation of lactic acid in the extracellular milieu promotes several cancer processes leading to cell survival, tumor growth and metastasis. Lactic acid stimulates angiogenesis by polarizing TAMs to the M2-like phenotype; inducing the expression of high levels of VEGF and arginase I (Arg1) that support tumor growth, metastasis, and angiogenesis; and inhibiting antitumor immunity (, ); Within monocytes, lactic acid enhances the production of IL-23 (), and IL-23 stimulates macrophages to produce IL-10, TGF-β, and VEGF (). IL-23 also induces MMP9 expression, which contributes to angiogenesis. Within endothelial cells, lactic acid activates the NF-κB pathway, which triggers the production of proangiogenic IL-8, drives the migration of endothelial cells and increases the capacity of endothelial cells to form tubes (). Within the tumor cells, lactic acid activates GPR81 to enhance the secretion of AREG, a member of the EGFR family. AREG contributes to neovascularization by increasing the production of VEGF, which promotes angiogenesis (, ). Lactic acid also supports the activation of normoxic HIF-1α in tumors and endothelial cells by inhibiting PHDs with 2-oxoglutarate (), resulting in the increased expression of relevant pro-angiogenic targets, including VEGF (). Abbreviations: LDHB, lactate dehydrogenase B; PI3K, phosphatidylinositol 3-kinase; Akt, serine/threonine kinase; TAM, tumor-associated macrophage; VEGF, vascular endothelial growth factor; Arg1, arginase 1; MMP9, matrix metalloprotease 9; AREG, amphiregulin; EGFR, epidermal growth factor receptor; IL-23, interleukin-23; NF-κB, nuclear factor-kappa B; IL-8, interleukin-8; HIF-1α, hypoxia-inducible factor 1α; and PHDs, prolyl hydroxylases.
